Organism: Homo sapiens

Receptors in cell-cell communication lists:
1. CNGA3 (Cyclic nucleotide-gated channel alpha-3): listed by MEBOCOST, MetaLinksDB; metabolite channel; metabolite activation
2. ABCC8 (ATP-binding cassette sub-family C member 8): listed by MetaLinksDB; metabolite activation; score 900
3. ADRB1 (Beta-1 adrenergic receptor): listed by MetaLinksDB; metabolite inhibition; score 941; metabolite activation
4. ADRB2 (Beta-2 adrenergic receptor): listed by MetaLinksDB; metabolite inhibition; score 989; metabolite activation
5. CFTR (Cystic fibrosis transmembrane conductance regulator): listed by MetaLinksDB; metabolite activation; score 990
6. ESR1 (Estrogen receptor): listed by MetaLinksDB; metabolite activation; score 730
7. HCAR2 (Hydroxycarboxylic acid receptor 2): listed by MetaLinksDB; metabolite inhibition; score 725
8. HCAR3 (Hydroxycarboxylic acid receptor 3): listed by MetaLinksDB; metabolite inhibition; score 700
9. HRH2 (Histamine H2 receptor): listed by MetaLinksDB; metabolite inhibition; score 805; metabolite activation
10. HTR7 (5-hydroxytryptamine receptor 7): listed by MetaLinksDB; metabolite inhibition; score 827; metabolite activation
11. KCNJ11 (ATP-sensitive inward rectifier potassium channel 11): listed by MetaLinksDB; metabolite activation; score 900
12. TRPC3 (Short transient receptor potential channel 3): listed by MetaLinksDB; metabolite activation; score 900
13. TRPC5 (Short transient receptor potential channel 5): listed by MetaLinksDB; metabolite activation; score 900
14. TRPC6 (Short transient receptor potential channel 6): listed by MetaLinksDB; metabolite activation; score 900
15. TRPV4 (Transient receptor potential cation channel subfamily V member 4): listed by MetaLinksDB; metabolite activation; score 900

Ligand: Cyclic AMP